Spermine
KEGG compound C00750
Also called: N,N'-Bis(3-aminopropyl)-1,4-butanediamine

Properties
* Formula: C10H26N4
* Exact mass: 202.2157
* Mol weight: 202.34

Reactions
* S-Adenosylmethioninamine + Spermidine <=> 5'-Methylthioadenosine + Spermine (R02869, EC 2.5.1.22)
* ATP + Glutathione + Spermine <=> ADP + Orthophosphate + Glutathionylspermine (R08352, EC 6.3.1.9)
* Spermine + Oxygen + H2O <=> Spermidine + 3-Aminopropanal + Hydrogen peroxide (R09076, EC 1.5.3.16, 1.5.3.17)

Pathways
* Arginine and proline metabolism (map00330)
* beta-Alanine metabolism (map00410)
* Glutathione metabolism (map00480)
* Pantothenate and CoA biosynthesis (map00770)
* Metabolic pathways (map01100)
* Biosynthesis of cofactors (map01240)
* Bile secretion (map04976)

Modules
* Pantothenate biosynthesis, 2-oxoisovalerate/spermine => pantothenate (M00913)

Networks
* Glycine, serine and arginine metabolism (nt06033)

Cross-references
* CAS: 71-44-3
* PubChem: 4012
* ChEBI: 15746
* KNApSAcK: C00001432
* PDB-CCD: SPK[PDBj] SPM[PDBj]
* J-GLOBAL: J5.246I
